VCF2
Organism: Homo sapiens
Identifier: Q5XKR9
Protein name: Protein VCF2

Regulation collected from pathway and interaction resources:
1. FOXP3 (Forkhead box protein P3) regulates transcription of VCF2 [HTRIdb; PMID 20554955]

Intercellular roles and location: intracellular